Ly96 (MGI:MGI:1341909)
Organism: Mus musculus
Type: Gene Ontology causal activity model

Annotated activities:
- Ly96 acts causally upstream of or within positive regulation of lipopolysaccharide-mediated signaling pathway [PMID 10880523]
- Ly96 acts causally upstream of or within response to lipopolysaccharide [GO_REF:0000008]